MRPS16 (SGD:S000005934)
Organism: Saccharomyces cerevisiae S288C
Type: Gene Ontology causal activity model

Annotated activities:
- MRPS16 acts in mitochondrial translation [PMID 12392552]
- MRPS16 has structural constituent of ribosome [PMID 12392552]
Other statements:
- MRPS16 (located in mitochondrion) [PMID 24769239]
- MRPS16 (part of mitochondrial small ribosomal subunit) [PMID 12392552]